TADA2A: pathway-derived functional interactions
Reactome functional interaction network. Organism: Homo sapiens.

TADA2A is acted on by [expression control] E2F1.
TADA2A is functionally linked, without direction, to [same complex, shared input] DR1, KAT14, KAT2A, KAT2B, MBIP, SGF29, TADA3, WDR5, YEATS2, ZZZ3.